POR2 (SGD:S000001376)
Organism: Saccharomyces cerevisiae S288C
Type: Gene Ontology causal activity model

Annotated activities:
- POR2 acts in cell redox homeostasis [mutant phenotype: PMID 18768136]
- POR2 acts in DNA transport [mutant phenotype: PMID 19056337]
- POR2 has voltage-gated monoatomic anion channel activity [sequence similarity: PMID 9315631]
Other statements:
- POR2 (located in mitochondrial outer membrane) [high throughput direct assay: PMID 16407407]
- POR2 (located in mitochondrion) [high throughput direct assay: PMID 11914276]